# MACC1
Type: protein
Organism: Homo sapiens
Identifier: Q6ZN28
Protein name: Metastasis-associated in colon cancer protein 1

Curated causal relations that act on it:
- DCLK1 (Serine/threonine-protein kinase DCLK1) up-regulates the activity of MACC1 by phosphorylation.
  Evidence (PMID 32756469; Homo sapiens): Subsequently, MACC1 gets phosphorylated by DCLK1. This might be attributed to the higher activation of MACC1 by DCLK1 in the MACC1-positive cell lines SW620/Control and SW480/MACC1 used in this study.